EC 2.3.1.327: long-chain acyl-[ACP]:L-phenylalanine N-acyltransferase

Class: Transferases (EC 2.-.-.-) > Acyltransferases (EC 2.3.-.-) > Transferring groups other than amino-acyl groups (EC 2.3.1.-)
Reaction catalysed:
- 11-methyldodecanoyl-[ACP] + L-phenylalanine = N-(11-methyldodecanoyl)-L-phenylalanine + holo-[ACP] + H(+)
Rhea reactions: 11-methyldodecanoyl-[ACP] + L-phenylalanine = N-(11-methyldodecanoyl)-L-phenylalanine + holo-[ACP] + H(+) (RHEA:84091)
Comments:
- The enzyme, characterized from an environmental DNA sample and expressed in Paraburkholderia graminis, catalyzes the transfer of linear and branched long-chain acyl-[ACP] molecules to L-phenylalanine, forming N-acyl-L-phenylalanine molecules.
